Ortholog: 3beta-hydroxysteroid-4beta-carboxylate 3-dehydrogenase (decarboxylating)
KEGG ortholog K23557
Symbol: sdmB
EC: 1.1.1.417

Functional classification:
- KEGG Orthology (KO) > Not Included in Pathway or Brite > Unclassified: metabolism > Enzymes with EC numbers
- Enzymes > 1. Oxidoreductases > 1.1  Acting on the CH-OH group of donors > 1.1.1  With NAD+ or NADP+ as acceptor > 1.1.1.417  3beta-hydroxysteroid-4beta-carboxylate 3-dehydrogenase (decarboxylating)

Cross-references:
- COG: COG0451

References:
- Lee AK et al. C-4 sterol demethylation enzymes distinguish bacterial and eukaryotic sterol synthesis. Proc Natl Acad Sci U S A 115:5884-5889 (2018) doi:10.1073/pnas.1802930115
